Reaction: messenger RNA (CHEBI:33699) + water (CHEBI:15377) => 3'-end ribonucleotide(1-) residue (CHEBI:74896) + 5'-end ribonucleotide(1-) residue (CHEBI:137923)

Catalytic residues:
- Asp201 (Asp201 in PDB 2id0 chain A): metal ligand
- Asp209 (Asp209 in PDB 2id0 chain A): activator, electrostatic stabiliser, increase nucleophilicity
- Asp210 (Asp210 in PDB 2id0 chain A): metal ligand
- Asp207 (Asp207 in PDB 2id0 chain A), main-C: metal ligand
- Tyr313 (Tyr313 in PDB 2id0 chain A): activator, hydrogen bond acceptor, hydrogen bond donor, proton acceptor, proton donor
- Arg500 (Arg500 in PDB 2id0 chain A): activator, electrostatic stabiliser, hydrogen bond acceptor, hydrogen bond donor, proton acceptor, proton donor

Mechanism proposal 1 (rating 3 of 3): The hydrolytic water attacks at the phosphorous centre, forming a pentavalent transition state which eliminates the O5' oxygen of the RNA strand and monophosphate nucleoside. The transition sate is stabilised by the presence of the two positively charged groups, the metal cation and Arg500. There are four catalytic aspartate residues howver only Asp209 appears to be essential for catalysis and appears to activate the water for nucleophilic attack along with Arg500. Tyr313 protonates the leaving group.
Step 1. The hydrolytic water attacks at the phosphorous centre, forming a pentavalent transition state which eliminates the O5' oxygen of the RNA strand and monophosphate nucleoside. The transition sate is stabilised by the presence of the magnesium ion and Arg500.
Step 2. It is inferred that for active site regeneration, proton transfer must occur between the active site residues. This could, however, occur through solvent molecules rather than directly between the residues themselves.
Chemical components: inferred reaction step, overall product formed, bimolecular nucleophilic substitution, proton transfer, overall reactant used, native state of enzyme regenerated
References: (PMID:16996291); (PMID:16957732); (PMID:18337246)

The enzyme is RNAse II (EC 3.1.13.1), M-CSA entry 338. Reference protein: rnb (P30850) of Escherichia coli (strain K12).
RNAse II catalyses the sequential 3'-5' hydrolysis of single stranded RNA. Catalytic activity of RNAse II is dependent upon the presence of a divalent cation.
